Tnfaip8l2: innate immunity interactions
Curated in InnateDB. Organism: Mus musculus.

- Casp8 interacts with Tnfaip8l2 (physical association). coimmunoprecipitation, macrophage, ascites, PMID 18455983; anti tag coimmunoprecipitation, PMID 18455983; anti bait coimmunoprecipitation, PMID 18455983
- RAC1 interacts with Tnfaip8l2 (physical association). anti tag coimmunoprecipitation, epithelial cell, embryonic kidney cell line, PMID 22949657
- RAC1 physically interacts with Tnfaip8l2 (physical interaction). anti tag coimmunoprecipitation, PMID 22949657
- RAC2 interacts with Tnfaip8l2 (physical association). anti tag coimmunoprecipitation, epithelial cell, embryonic kidney cell line, PMID 22949657
- Stat4 interacts with Tnfaip8l2 (transcriptional regulation; Tnfaip8l2 dna). chromatin immunoprecipitation array, CD4-positive helper T cell, PMID 19710469